MNXR193669: reaction in the MetaNetX namespace

Reaction: 6-(L-threonyl)-2-acetamido-2-deoxy-beta-uronatemannosyl-(1->4)-2,3-diacetamido-2,3-dideoxy-beta-D-uronateglucosyl-(1->3)-N-acetyl-alpha-D-glucosaminyl-(C55 omega-saturated dolichyl phosphate) [side 1] + H(+) [side 2] + ADP [side 2] + phosphate [side 2] = 6-(L-threonyl)-2-acetamido-2-deoxy-beta-uronatemannosyl-(1->4)-2,3-diacetamido-2,3-dideoxy-beta-D-uronateglucosyl-(1->3)-N-acetyl-alpha-D-glucosaminyl-(C55 omega-saturated dolichyl phosphate) [side 2] + ATP [side 2] + H2O [side 2]
Mass and charge balanced. Transport between compartments.
Compounds:
- 6-(L-threonyl)-2-acetamido-2-deoxy-beta-uronatemannosyl-(1->4)-2,3-diacetamido-2,3-dideoxy-beta-D-uronateglucosyl-(1->3)-N-acetyl-alpha-D-glucosaminyl-(C55 omega-saturated dolichyl phosphate) (MNXM147858; metacycM:CPD-17862), C85H137N5O23P, charge -3, SMILES CC(=O)N[C@@H]1[C@@H](NC(C)=O)[C@H](O[C@H]2[C@H](O)[C@@H](CO)O[C@H](OP(=O)([O-])OCCC(C)CC/C=C(/C)CC/C=C(/C)CC/C=C(/C)CC/C=C(/C)CC/C=C(/C)CC/C=C(/C)CC/C=C(/C)CC/C=C(\C)CC/C=C(\C)CCCC(C)C)[C@@H]2NC(C)=O)O[C@H](C(=O)[O-])[C@H]1O[C@@H]1O[C@H](C(=O)N[C@H](C(=O)[O-])[C@@H](C)O)[C@@H](O)[C@H](O)[C@H]1NC(C)=O
- H(+) (MNXM1; mnx:PROTON), H, charge 1, SMILES [H+]
- ADP (MNXM40333; chebi:456216), C10H12N5O10P2, charge -3, SMILES NC1=NC=NC2=C1N=CN2[C@@H]1O[C@H](COP(=O)([O-])OP(=O)([O-])[O-])[C@@H](O)[C@H]1O
- phosphate (MNXM9; chebi:43474), HO4P, charge -2, SMILES [H]OP(=O)([O-])[O-]
- ATP (MNXM3; chebi:30616), C10H12N5O13P3, charge -4, SMILES NC1=NC=NC2=C1N=CN2[C@@H]1O[C@H](COP(=O)([O-])OP(=O)([O-])OP(=O)([O-])[O-])[C@@H](O)[C@H]1O
- H2O (WATER; mnx:WATER), H2O, charge 0, SMILES [H]O[H]
EC numbers: 7.5.2

The same reaction in each source database:
- MetaCyc RXN-22112: ATP [inside] + 6-(L-threonyl)-2-acetamido-2-deoxy-beta-uronatemannosyl-(1->4)-2,3-diacetamido-2,3-dideoxy-beta-D-uronateglucosyl-(1->3)-N-acetyl-alpha-D-glucosaminyl-(C55 omega-saturated dolichyl phosphate) [inside] + H2O [inside] => ADP [inside] + phosphate [inside] + 6-(L-threonyl)-2-acetamido-2-deoxy-beta-uronatemannosyl-(1->4)-2,3-diacetamido-2,3-dideoxy-beta-D-uronateglucosyl-(1->3)-N-acetyl-alpha-D-glucosaminyl-(C55 omega-saturated dolichyl phosphate) [outside] + H+ [inside]
